Pathway figure: Improving Gemcitabine Sensitivity in Pancreatic Cancer Cells by Restoring miRNA-217 Levels
Paper: Improving Gemcitabine Sensitivity in Pancreatic Cancer Cells by Restoring miRNA-217 Levels. Concetta Panebianco, et al. Biomolecules. 2021 May;11(5):639. PMC8146031, F8
Automatic matches of the figure's words to Homo sapiens gene names (unchecked): ATR, CD24, MICA, TP73, PTGS1, CXCR4, AREG, HLA-DRA
Automatic matches of the figure's words to Mus musculus gene names (unchecked): Atr, Ptgs1, Cxcr4, Areg

Caption: Interaction network between pancreatic adenocarcinoma signaling and gemcitabine pathway generated from IPA. Shared genes are red colored.
